Organism: Bacteroides fragilis (strain YCH46)

Sub-pathway: AMP from ADP
Step 1 of 1: Adenylate kinase, gene adk (BF1120), UniProt Q64XA6, EC 2.7.4.3
  AMP + ATP = 2 ADP [RHEA:12973]
  Location: Cytoplasm
  Evidence for the pathway: by sequence model

Sub-pathway: AMP from adenine
Step 1 of 1: Adenine phosphoribosyltransferase, gene apt (BF0099), UniProt Q650H6, EC 2.4.2.7
  AMP + diphosphate = 5-phospho-alpha-D-ribose 1-diphosphate + adenine [RHEA:16609]
  Location: Cytoplasm
  Function: Catalyzes a salvage reaction resulting in the formation of AMP, that is energically less costly than de novo synthesis.
  Evidence for the pathway: by sequence model

Pathway: AMP biosynthesis via salvage pathway (purine metabolism) in Bacteroides fragilis (strain YCH46).
